Organism: Bos taurus
Type: enzyme
General function: Energy production and conversion

Associated metabolites
Hydrogen

Protein: ATP synthase subunit a (UniProt Q85E93, BMDBP00743)